Organism: Homo sapiens

Regulation collected from pathway and interaction resources:
- HMGB2 (High mobility group protein B2) activates [this gene product] [HPRD, Lit-BM-17, SIGNOR, SPIKE; PMID 7720710, 16189514]
- POU2AF1 (POU domain class 2-associating factor 1) activates [this gene product] [HPRD, SIGNOR; PMID 9819426, 8654375]
- YES1 (Tyrosine-protein kinase Yes) activates [this gene product] [SIGNOR; PMID 26979622]
- Signalling regulators without a cited paper, each activates [this gene product]: NFKB1, RELA, TP63 [Wang]
- NFKB1 (Nuclear factor NF-kappa-B p105 subunit) induces transcription of [this gene product] [ENCODE-distal, TRRUST, DoRothEA confidence D; PMID 9360945]
- RELA (Transcription factor p65) induces transcription of [this gene product] [ReMap, TRRUST, DoRothEA confidence B; PMID 9360945]
- TCF3 (Transcription factor E2-alpha) induces transcription of [this gene product] [JASPAR, Pavlidis2021, ReMap, DoRothEA confidence C; PMID 1714414]
- hsa-miR-218 targets the mRNA of [this gene product] [miRTarBase; PMID 26019213]
- hsa-miR-489-3p targets the mRNA of [this gene product] [miRTarBase; PMID 31649850]
- hsa-miR-630 targets the mRNA of [this gene product] [miRTarBase; PMID 31649850]
- Binding partners, no direction known: AR [CancerCellMap, Cui2007, Wang; PMID 11096094]; MNAT1 [HPRD, SPIKE; PMID 9368058, 16189514]; NR3C1 [HINT, HPRD, SPIKE; PMID 10480874, 10490647, 9584182, 16189514]; TBP [DIP, HPRD, SPIKE; PMID 8202368, 16713569]; XRCC6 [HPRD, Lit-BM-17, SPIKE; PMID 11279128, 16189514]

Intercellular roles and location: intracellular

Target: POU2F2
Identifier: P09086
Protein name: POU domain, class 2, transcription factor 2